RAB5A regulation of Rabaptin-5/RABEP1-mediated endocytic trafficking (Human)
Organism: Homo sapiens
Type: Gene Ontology causal activity model
Gene products: RAB5A, RABEP1, RABGEF1

Activities in causal order:
1. guanyl-nucleotide exchange factor activity, enabled by RABGEF1 [PMID 11452015]
   input: GTP(4-) [PMID 11452015]; RAB5A [PMID 11452015]
   occurs in: early endosome membrane [PMID 11452015]
   part of: endosomal transport (part of regulation of GTPase activity) [PMID 11452015]
   directly positively regulates (+) step 2 (RAB5A G protein activity)
2. G protein activity, enabled by RAB5A [GO_REF:0000024]
   input: RABEP1 [PMID 8521472]
   occurs in: early endosome membrane [GO_REF:0000024]
   part of: endosomal transport (part of membrane fusion (part of protein localization to early endosome)) [GO_REF:0000024]